Transcription profiling of feline mammary carcinomas and derived cell lines reveals biomarkers and drug targets associated with metabolic and cell cycle pathways
Transcription profiling of feline mammary carcinomas and derived cell lines reveals biomarkers and drug targets associated with metabolic and cell cycle pathways. José Luis Granados-Soler, et al. Sci Rep. 2022;12:17025. PMC9553959, F2

Differentially expressed genes associated with the p53 signalling pathway (fca04115) across all sample groups. The boxes illustrating DEGs are uniformly divided by the number of sample groups; representing from left to right: CLs, LB fHER2− tumours, normal-like TN tumours, and basal-like TN tumours. Gene log2 fold-change relative to controls is indicated in yellow (upregulated) or blue (downregulated), white boxes represent genes not detected. Data on KEGG graph rendered by “Pathview” (https://pathview.uncc.edu/).

Automatic matches of the figure's words to Homo sapiens gene names (unchecked): E2F1, MYC, ATR, MDM2, AIFM2, IGFBP3, PTEN, CDK6, CDK4, PERP, CCNF, CD2, BID, COP1, CASP9, CASP3, IGF1, MTOR
